Organism: Homo sapiens
Source: CORUM
Cell line: HeLa S3 cells
Purification: anti bait coimmunoprecipitation; molecular sieving; ion exchange chromatography
Reference: PMID 16634648

Subunits (7):
- RUVBL1 (RuvB like AAA ATPase 1): RuvB-like 1
- ACTL6A (actin like 6A): Actin-like protein 6A
- RUVBL2 (RuvB like AAA ATPase 2): RuvB-like 2
- SRCAP (Snf2 related CREBBP activator protein): Helicase SRCAP
- YEATS4 (YEATS domain containing 4): YEATS domain-containing protein 4
- DMAP1 (DNA methyltransferase 1 associated protein 1): DNA methyltransferase 1-associated protein 1
- ACTR6 (actin related protein 6): Actin-related protein 6

Complex: SRCAP-containing complex
The SRCAP complex facilitates exchange of H2A.Z/H2B dimers into nucleosomes. (PMID: 16634648)
Functions: nucleus; chromatin remodeling
